APOBEC1 (apolipoprotein B mRNA editing enzyme, catalytic polypeptide 1)
Signalling relations curated in SPIKE. Organism: Homo sapiens.

- Interacts with: CELF2 (IP) [PMID 16713569]